Text mining of the figure suggests these Homo sapiens genes: APC, MLST8, DEPTOR, MTOR, EIF4E, PDK1, TSC2, TSC1, AKT1, AKT3, PTEN, RICTOR, RHOA, RAC1
Text mining of the figure suggests these Mus musculus genes: Apc, Mlst8, Deptor, Mtor, Eif4e, Pdk1, Tsc2, Tsc1, Akt1, Akt3, Pten, Rictor, Rhoa, Rac1

Caption: Effectors of PIP2 and PIP3. The hydrolysis of PIP2 by PLC leads to formation of IP3 and DAG which are involved in intracellular calcium release and activation of PKC-mediated signaling. PI3K-mediated synthesis of PIP3 leads to activation of AKT/mammalian target of rapamycin (mTOR) signaling pathway, with mTOR complexes, glycogen synthase kinase 3 (GSK3)β and Forkhead BOX O (FOXO) working as main effectors for regulation of processes of protein synthesis, cytoskeletal organization, and nutrient-sensing and survival. PTEN phosphatase keeps this activation in balance by dephosphorylation of PIP3 into PIP2. Activating phosphorylations are shown in green, while inhibitory phosphorylations are shown in red. 4E-BP1: eukaryotic initiation factor 4E-binding protein 1; EIF4E: eukaryotic translation initiation factor 4E; APC: adenomatous polyposis coli; Deptor: DEP domain-containing mTOR-interacting protein; mLST8: mammalian lethal with sec13 protein 8; mSIN1: mammalian stress activated protein kinase interacting protein; mTORC1: mammalian target of rapamycin complex 1; PDK: phosphoinositide-dependent protein kinase; PM: plasma membrane; PRAS40: proline-rich Akt substrate of 40 kDa; Raptor: regulatory associated protein of mTOR; Rheb: Ras homolog enriched in brain; Rictor: rapamycin-insensitive companion of mTOR; S6: ribosomal protein S6; S6K: ribosomal S6 kinase; TSC: tuberous sclerosis complex
Paper: Striking a balance: PIP2 and PIP3 signaling in neuronal health and disease. Kamran Tariq, et al. Explor Neuroprotective Ther. ;1:86-100. PMC8797975, F5
Pathway figure: Striking a balance: PIP2 and PIP3 signaling in neuronal health and disease
